PLD1: pathway-derived functional interactions
Reactome functional interaction network. Organism: Homo sapiens.

- PLD1 acts on [activation] ACAP1.
- PLD1 is acted on by [activation, catalysis] PRKCG.
- PLD1 is acted on by [activation, same complex, shared input] CDC42, RHOA.
- PLD1 is acted on by [activation] ARF6, PRKCA, PRKCB, RALA, SCAMP2.
- PLD1 is functionally linked, without direction, to [same complex, shared input] RAC1, RHOG, SNCA.